EC 3.6.1.72: DNA-3'-diphospho-5'-guanosine diphosphatase

Reaction catalysed:
- a 3'-end 2'-deoxyribonucleotide-3'-diphospho-5'-guanosine-DNA + H2O = a 3'-end 2'-deoxyribonucleotide 3'-phosphate-DNA + GMP + 2 H(+)
Other names: aprataxin; DNA-3'pp5'G guanylate hydrolase
Comments:
- Aprataxin is a DNA-binding protein that catalyzes (among other activities) the 3' decapping of DNA-ppG (formed by EC 6.5.1.8).
- The enzyme binds the guanylate group to a histidine residue at its active site, forming a covalent enzyme-nucleotide phosphate intermediate, followed by the hydrolysis of the guanylate from the nucleic acid and its eventual release.
- The enzyme also possesses the activity of EC 3.6.1.71 and EC 3.6.1.72.
- Formerly EC 3.1.12.2.
Class: Hydrolases (EC 3.-.-.-) > Acting on acid anhydrides (EC 3.6.-.-) > In phosphorus-containing anhydrides (EC 3.6.1.-)
Rhea reactions: a 3'-end 2'-deoxyribonucleotide-3'-diphospho-5'-guanosine-DNA + H2O = a 3'-end 2'-deoxyribonucleotide 3'-phosphate-DNA + GMP + 2 H(+) (RHEA:52140)

Swiss-Prot proteins (15 in 15 organisms):
- Bos taurus (Bovine): APTX (Q7YRZ2)
- Canis lupus familiaris (Dog) (Canis familiaris): APTX (P61797)
- Ciona intestinalis (Transparent sea squirt) (Ascidia intestinalis): APTX (P61802)
- Danio rerio (Zebrafish) (Brachydanio rerio): aptx (P61799)
- Gallus gallus (Chicken): APTX (P61798)
- Homo sapiens (Human): APTX (Q7Z2E3)
- Macaca fascicularis (Crab-eating macaque) (Cynomolgus monkey): APTX (Q9BGQ0)
- Mus musculus (Mouse): Aptx (Q7TQC5)
- Rattus norvegicus (Rat): Aptx (Q8K4H4)
- Saccharomyces cerevisiae (strain ATCC 204508 / S288c) (Baker's yeast): HNT3 (Q08702)
- Schizosaccharomyces pombe (strain 972 / ATCC 24843) (Fission yeast): hnt3 (O74859)
- Sus scrofa (Pig): APTX (Q7YRZ1)
- Takifugu rubripes (Japanese pufferfish) (Fugu rubripes): aptx (P61800)
- Xenopus laevis (African clawed frog): aptx (Q7T287)
- Xenopus tropicalis (Western clawed frog) (Silurana tropicalis): aptx (P61801)
